Pathway: tRNA modification
Organism: Shewanella sediminis (strain HAW-EB3)

Class: tRNA modification

Member: tRNA-cytidine(32) 2-sulfurtransferase, gene ttcA (Ssed_2221), UniProt A8FVF7, EC 2.8.1.-
  cytidine(32) in tRNA + S-sulfanyl-L-cysteinyl-[cysteine desulfurase] + AH2 + ATP => 2-thiocytidine(32) in tRNA + L-cysteinyl-[cysteine desulfurase] + A + AMP + diphosphate + H(+) [RHEA:57048]
  Cofactors: Mg(2+), [4Fe-4S] cluster
  Location: Cytoplasm
  Function: Catalyzes the ATP-dependent 2-thiolation of cytidine in position 32 of tRNA, to form 2-thiocytidine (s(2)C32). The sulfur atoms are provided by the cysteine/cysteine desulfurase (IscS) system.
  Evidence for the pathway: by sequence model
